Organism: Homo sapiens

Regulation collected from pathway and interaction resources:
1. MTX1+MTX2+SAMM50 complex activates [this complex] [SIGNOR; PMID 18423394]

Intercellular roles and location: intracellular

Target: TOMM20+TOMM22+TOMM40+TOMM5+TOMM6+TOMM7+TOMM70
Identifier: complex of O94826_O96008_Q15388_Q8N4H5_Q96B49_Q9NS69_Q9P0U1